Text mining of the figure suggests these Homo sapiens genes: GART, TYMS, MTHFR, MTR, MTRR, CBS

Caption: Simplified overview of the human folate metabolic pathway []. Enzymes: CBS: cystathionine b-synthase; GART: phosphoribosyl glycinamide transformylase; MTHFD1: methylenetetrahydrofolate dehydrogenase; MAT: methionine adenosyltransferase; MTHFR: methylenetetrahydrofolate reductase; MTR: methionine synthase; MTRR: methionine synthase reductase; RFC1: reduced folate carrier; TC (TCN2): transcobalamin; TYMS: thymidylate synthase. Metabolites: DHF: dihydrofolate; GSH: glutathione; THF: tetrahydrofolate; dTMP: deoxythymidine monophosphate; dUMP: deoxyuridine monophosphate; SAH: S-adenosyl homocysteine; SAM: S-adenosylmethionine. Cofactors: B12: vitamin B12 or cobalamin.
Paper: An Assessment of Selected Molecular and Biochemical Markers of the Folate Pathway as Potential Risk Factors for Fetal Trisomy 21 during the First Trimester of Pregnancy in the Polish Population. Katarzyna Ziółkowska, et al. J Clin Med. 2022 Mar;11(5):1190. PMC8911130, F1
Pathway figure: An Assessment of Selected Molecular and Biochemical Markers of the Folate Pathway as Potential Risk Factors for Fetal Trisomy 21 during the First Trimester of Pregnancy in the Polish Population
